# G protein complex (Hdac4, Gnb1, Gng2)

Organism: Mus musculus
Source: CORUM
Cell line: brain
Purification: coimmunoprecipitation; two hybrid
Reference: PMID 16221676

The class II HDAC4 binds to GNB1/GNG2 via itsC-terminal domain. The transcriptional co-repressionactivity is then inhibited.

Subunits (3):
- Hdac4 (histone deacetylase 4): Histone deacetylase 4
- Gnb1 (guanine nucleotide binding protein (G protein), beta 1): Guanine nucleotide-binding protein G
- Gng2 (guanine nucleotide binding protein (G protein), gamma 2): Guanine nucleotide-binding protein G

Functions: negative regulation of transcription, DNA-templated; G-protein coupled receptor signaling pathway
